Reaction: UDPMurAc(oyl-L-Ala-D-gamma-Glu-L-Lys-D-Ala-D-Ala):undecaprenyl-phosphate phospho-N-acetylmuramoyl-pentapeptide-transferase
KEGG reaction R05629

## Equation
UDPMurNAc(oyl-L-Ala-D-gamma-Glu-L-Lys-D-Ala-D-Ala) + di-trans,poly-cis-Undecaprenyl phosphate <=> UMP + MurAc(oyl-L-Ala-D-gamma-Glu-L-Lys-D-Ala-D-Ala)-diphospho-undecaprenol

## Compounds
UMP (C00105, C9H13N2O9P)
UDPMurNAc(oyl-L-Ala-D-gamma-Glu-L-Lys-D-Ala-D-Ala) (C04702, C40H65N9O26P2)
MurAc(oyl-L-Ala-D-gamma-Glu-L-Lys-D-Ala-D-Ala)-diphospho-undecaprenol (C04851, C86H143N7O21P2)
di-trans,poly-cis-Undecaprenyl phosphate (C17556, C55H91O4P)

## Substrate-product pairs
UMP / UDPMurNAc(oyl-L-Ala-D-gamma-Glu-L-Lys-D-Ala-D-Ala) (RC00002)
MurAc(oyl-L-Ala-D-gamma-Glu-L-Lys-D-Ala-D-Ala)-diphospho-undecaprenol / di-trans,poly-cis-Undecaprenyl phosphate (RC00002)
UDPMurNAc(oyl-L-Ala-D-gamma-Glu-L-Lys-D-Ala-D-Ala) / MurAc(oyl-L-Ala-D-gamma-Glu-L-Lys-D-Ala-D-Ala)-diphospho-undecaprenol (RC02753)

## Pathways
Peptidoglycan biosynthesis (map00550)
Metabolic pathways (map01100)

## Enzymes
phospho-N-acetylmuramoyl-pentapeptide-transferase (EC 2.7.8.13)

## Orthologs
phospho-N-acetylmuramoyl-pentapeptide-transferase (mraY, K01000): E. coli mraY

## Cross-references
RHEA: 21923
